A drug

Properties
Formula: C12H16O2
Exact mass: 192.115
Mol weight: 192.2542

Efficacy
Analgesic, Anti-inflammatory

Class
Anti-inflammatory
DG01504  Nonsteroidal anti-inflammatory drug (NSAID)
DG01906  Anti-inflammatory drug, acetic acid derivatives
DG01898  Anti-inflammatory drug, phenylacetic acid derivatives

This drug is Ibufenac (JAN/USAN/INN).
KEGG drug D01963
Also called: Dytransin (TN)

Classification
Drug groups > Anti-inflammatory > DG01504  Nonsteroidal anti-inflammatory drug (NSAID) > DG01906  Anti-inflammatory drug, acetic acid derivatives > DG01898  Anti-inflammatory drug, phenylacetic acid derivatives

Comment
Nonsteroidal anti-inflammatory drug (NSAID)
Acetic acid derivative

Cross-references
CAS: 1553-60-2
PubChem: 7849025
ChEBI: 76158
LigandBox: D01963
NIKKAJI: J7.514K
